serine/threonine-protein phosphatase 4 regulatory subunit 1
KEGG ortholog K15424
Symbol: PPP4R1

[Functional classification]
KEGG Orthology (KO) > Brite Hierarchies > Protein families: metabolism > Protein phosphatases and associated proteins
KEGG Orthology (KO) > Brite Hierarchies > Protein families: genetic information processing > DNA repair and recombination proteins
Protein phosphatases and associated proteins > Protein serine/threonine phosphatases > Phosphoprotein phosphatases (PPPs) > Protein phosphatase-4 > Regulatory subunits
DNA repair and recombination proteins > Eukaryotic type > DSBR (double strand breaks repair) > HR (homologous recombination) > Protein phosphatase 4

[Genes in model organisms]
Homo sapiens (human): PPP4R1
Mus musculus (house mouse): Ppp4r1
Caenorhabditis elegans (nematode): ppfr-1
Rattus norvegicus (rat): Ppp4r1
Danio rerio (zebrafish): ppp4r1, ppp4r1l

[Cross-references]
GO: 0030362

[References]
Gingras AC et al. A novel, evolutionarily conserved protein phosphatase complex involved in cisplatin sensitivity. Mol Cell Proteomics 4:1725-40 (2005) doi:10.1074/mcp.M500231-MCP200
Zhang X et al. Histone deacetylase 3 (HDAC3) activity is regulated by interaction with protein serine/threonine phosphatase 4. Genes Dev 19:827-39 (2005) doi:10.1101/gad.1286005
